The Sulfate Permease (SulP) Family (TC 2.A.53)

Transporter Classification Database family. Class 2: Electrochemical Potential-driven Transporters; subclass 2.A: Porters (uniporters, symporters, antiporters). Superfamily: APC Superfamily.

The SulP family is a large and ubiquitous family with over 200 sequenced members derived from archaea, bacteria, fungi, plants and animals. Many organisms including Bacillus subtilis, Synechocystis sp, Saccharomyces cerevisiae, Arabidopsis thaliana and Caenorhabditis elegans possess multiple SulP family paralogues. Many of these proteins are functionally characterized, and most are inorganic anion uptake transporters or anion:anion exchange transporters. Some transport their substrate(s) with high affinities, while others transport it or them with relatively low affinities. Many function by SO42-:H+ symport, but SO42-:HCO3-, or more generally, anion:anion antiport has been reported for several homologues. For example the mouse homologue, Slc26a6 (TC #2.A.53.2.7), can transport sulfate, formate, oxalate, chloride and bicarbonate, exchanging any one of these anions for another (Jiang et al., 2002). A cyanobacterial homologue can transport nitrate (Maeda et al., 2006).

Some paralogs function as anion exchangers, others as anion channels, and one - prestin (SLC26A5) - represents a membrane-bound motor protein in outer hair cells of the inner ear. All SulPs appear to be assembled as dimers composed of two identical subunits (Detro-Dassen et al., 2007). Co-expression of two mutant prestins with distinct voltage-dependent capacitances results in motor proteins with novel electrical properties, indicating that the two subunits do not function independently. An evolutionarily conserved dimeric quaternary structure may represent the native and functional state of SulP transporters (Detro-Dassen et al., 2007).

The bacterial proteins vary in size from 434 residues to 573 residues with only a few exceptions. The eukaryotic proteins vary in size from 611 residues to 893 residues with a few exceptions. Thus, the eukaryotic proteins are usually larger than the prokaryotic homologues. These proteins exhibit 10-13 putative transmembrane α-helical spanners (TMSs) depending on the protein.

One of the distant SulP homologues has been shown to be a bicarbonate:Na+ symporter (TC#2.A.53.5.1) (Price et al., 2004). Bioinformatic work has identified additional homologues with fused domains (Felce and Saier, 2005). Some of these fused proteins have SulP homologues fused to carbonic anhydrase homologues (TC #2.A.53.8.1). These are also presumed to be bicarbonate uptake permeases (Felce and Saier, 2005). Another has SulP fused to Rhodanese, a sulfate:cyanide sulfotransferase (TC #2.A.53.9.1). This SulP homologue is presumably a sulfate transporter.

One member of the SulP family, SLC26a3, has been knocked out in mice (Schweinfest et al., 2006). Apical membrane chloride/base exchange activity was sharply reduced, and luminal content was more acidic in slc26a3-null mouse colon. The epithelial cells in the colon displayed unique adaptive regulation of ion transporters; NHE3 expression was enhanced in the proximal and distal colon, whereas colonic H,K-ATPase and the epithelial sodium channel showed massive up-regulation in the distal colon. Plasma aldosterone was increased in slc26a3-null mice. Thus, slc26a3 is the major apical chloride/base exchanger and is essential for the absorption of chloride in the colon. In addition, slc26a3 regulates colonic crypt proliferation. Deletion of slc26a3 results in chloride-rich diarrhea and is associated with compensatory adaptive up-regulation of ion-absorbing transporters.

MOT1 from Arabidopsis thaliana (TC# 2.A.53.11.1, 456aas; 8-10 TMSs), a distant homologue of the SulP and BenE (2.A.46) families, is expressed in both roots and shoots, and is localized to plasma membranes and intracellular vesicles. MOT1 is required for efficient uptake and translocation of molybdate as well as for normal growth under conditions of limited molybdate supply. Kinetic studies in yeast revealed that the K(m) value of MOT1 for molybdate is approximately 20 nM. Mo uptake by MOT1 in yeast is not affected by the presence of sulfate. MOT1 did not complement a sulfate transporter-deficient yeast mutant strain (Tomatsu et al., 2007). MOT1 is thus specific for molybdate. The high affinity of MOT1 allows plants to obtain scarce Mo from soil when its concentration is about 10nM.

The generalized transport reactions catalyzed by SulP family proteins are:

(1) SO42- (out) + nH+ (out) → SO42- (in) + nH+ (in).

(2) SO42- (out) + nHCO3- (in) SO42- (in) + nHCO3- (out).

(3) I- and other anions (out) I- and other anions (in)